Data on one enzyme class from the literature (BRENDA)

Natural substrates and products:
- 24-methylcholesterol + NADPH + H+ + O2 -> brassicasterol + NADP+ + H2O; Arabidopsis thaliana [Arnqvist 2008]
- beta-sitosterol + NADPH + H+ + O2 -> stigmasterol + NADP+ + H2O; Arabidopsis thaliana, Physcomitrium patens [Arnqvist 2008, Morikawa 2009]
- ergosta-5,7,24(28)-trien-3beta-ol + NADPH + H+ + O2 -> ergosta-5,7,22,24(28)-tetraen-3-beta-ol + NADP+ + H2O; Candida albicans, Arabidopsis thaliana [Martel 2010, Morikawa 2006a]

Substrates and products:
- 24-epi-campesterol is no substrate for isoform CYP710A1; product: brassicasterol is the major product; Arabidopsis thaliana [Morikawa 2006a]
- campesterol and 24-epi-campesterol are not accepted as substrates; Physcomitrium patens [Morikawa 2009]
- no activity with campesterol; Arabidopsis thaliana, Solanum lycopersicum [Morikawa 2006b]
- 22,23-dihydrobrassicasterol + NADPH + H+ + O2 -> brassicasterol + NADP+ + H2O (highest activity); Saccharomyces cerevisiae [Giner 1990]
- 24-epi-campesterol + NADPH + H+ + O2 -> brassicasterol + crinosterol + NADP+ + H2O (substrate for isoform CYP710A2 but not CYP710A1; product: brassicasterol is the major product); Arabidopsis thaliana [Morikawa 2006a]
- 24-epi-campesterol + NADPH + H+ + O2 -> brassicasterol + NADP+ + H2O; Arabidopsis thaliana [Morikawa 2006b]
- beta-sitosterol + NADPH + H+ + O2 -> stigmasta-5,22-dien-3beta-ol + NADP+ + H2O; Solanum lycopersicum [Whitaker 2008]
- beta-sitosterol + NADPH + H+ + O2 -> stigmasterol + NADP+ + H2O; Arabidopsis thaliana, Solanum lycopersicum [Morikawa 2006b]
- beta-sitosterol + NADPH + H+ + O2 -> stigmasterol + NADP+ + H2O (high affinity substrate); Arabidopsis thaliana [Morikawa 2006a]
- clionasterol + NADPH + H+ + O2 -> poriferasterol + NADP+ + H2O; Saccharomyces cerevisiae [Giner 1990]
- ergosta-5,7,24(28)-trien-3beta-ol + NADPH + H+ + O2 -> ergosta-5,7,22,24(28)-tetraen-3-beta-ol + NADP+ + 2 H2O; Saccharomyces cerevisiae [Valitova 2016]
- ergosta-5,7-dien-3beta-ol + NADPH + H+ + O2 -> ergosterol + NADP+ + H2O; Saccharomyces cerevisiae, Saccharomyces cerevisiae DK2, Neurospora crassa, Fusarium verticillioides [Kelly 1995, Kelly 1997, Sun 2013, Kelly S.L 1997]
- ergosta-5,7-dienol + NADPH + H+ + O2 -> ergosterol + NADP+ + H2O; [Candida] glabrata, [Candida] glabrata L5DU61, Candida albicans [Lamb 1999, Martel 2010]
- sitosterol + NADPH + H+ + O2 -> stigmasterol + NADP+ + H2O; Saccharomyces cerevisiae [Giner 1990]

Cofactors:
- NADPH; [Candida] glabrata, Candida albicans, Saccharomyces cerevisiae, Arabidopsis thaliana, Neurospora crassa, Fusarium verticillioides, Solanum lycopersicum, Physcomitrium patens [Lamb 1999, Martel 2010, Giner 1990, Morikawa 2006a, Kelly 1995, Kelly 1997, Sun 2013, Skaggs 1996, Whitaker 2008, Kelly S.L 1997, Morikawa 2006b, Arnqvist 2008, Morikawa 2009]

Inhibitors (-):
- not inhibited by desmosterol, 24-methylenecholesterol, and 24-bromocholesterol; Saccharomyces cerevisiae [Giner 1990]
- (20S)-21-isocyano-20-methylpregn-5-en-3beta-ol (complete inhibition at 0.15 mM); Saccharomyces cerevisiae [Giner 1990]
- (3S,20S)-20-N-butylcarbamoylpregn-7-en-3beta-ol (selective inhibitors of fungal sterol C22-desaturase. The inhibitor is subjected to antifungal susceptibility testing on patient isolates according to modified EUCAST guidelines. But, the organism shows no significant reduction of cell growth and/or viability up to an inhibitor concentration of 0.1 mg/ml. Thus the sterol C22-desaturase is not an attractive target for the development of antifungals); [Candida] glabrata, Saccharomyces cerevisiae, Yarrowia lipolytica [Mueller 2015]
- carbon monoxide; Saccharomyces cerevisiae [Kelly 1995]
- clotrimazole; Candida albicans [Martel 2010]
- CO; Saccharomyces cerevisiae [Valitova 2016]
- fluconazole; Candida albicans, Fusarium verticillioides, Neurospora crassa [Martel 2010, Sun 2013]
- fluconazole (competitive inhibition); [Candida] glabrata [Lamb 1999]
- fluconazole (competitive inhibitor); Saccharomyces cerevisiae [Kelly S.L 1997]
- itraconazole; [Candida] glabrata, Candida albicans, Fusarium verticillioides, Neurospora crassa [Lamb 1999, Martel 2010, Sun 2013]
- ketoconazole; [Candida] glabrata, Candida albicans, Fusarium verticillioides, Neurospora crassa, Saccharomyces cerevisiae [Lamb 1999, Martel 2010, Sun 2013, Kelly S.L 1997]
- Metyrapone; Saccharomyces cerevisiae [Valitova 2016]
- voriconazole; Candida albicans [Martel 2010]

Ki:
- 0.00000014 mM for fluconazole (at pH 7.2 and 37°C); Saccharomyces cerevisiae [Kelly S.L 1997]

IC50:
- 0.0000001 mM for fluconazole (calculated value, pH and temperature not specified in the publication); [Candida] glabrata [Lamb 1999]
- 0.0000001 mM for itraconazole (calculated value, pH and temperature not specified in the publication); [Candida] glabrata [Lamb 1999]
- 0.0000001 mM for ketoconazole (calculated value, pH and temperature not specified in the publication); [Candida] glabrata [Lamb 1999]
- 0.0000002 mM for ketoconazole (at pH 7.2 and 37°C); Saccharomyces cerevisiae [Kelly S.L 1997]
- 0.0000005 mM for fluconazole (at pH 7.2 and 37°C); Saccharomyces cerevisiae [Kelly S.L 1997]
- 0.015 mM for (20S)-21-isocyano-20-methylpregn-5-en-3beta-ol (at 27°C, pH not specified in the publication); Saccharomyces cerevisiae [Giner 1990]

KM:
- 0.001 mM for beta-sitosterol (at pH 7.3 and 30°C); Arabidopsis thaliana [Morikawa 2006b]
- 0.001 mM for beta-sitosterol (isoform CAP710A13, at pH 7.3 and 30°C); Physcomitrium patens [Morikawa 2009]
- 0.001 mM for beta-sitosterol (isoform CYP710A1, pH and temperature not specified in the publication); Arabidopsis thaliana [Morikawa 2006a]
- 0.0021 mM for beta-sitosterol (isoform CAP710A14, at pH 7.3 and 30°C); Physcomitrium patens [Morikawa 2009]
- 0.0037 mM for beta-sitosterol (at pH 7.3 and 30°C); Solanum lycopersicum [Morikawa 2006b]
- 0.0037 mM for beta-sitosterol (isoform CYP710A2, pH and temperature not specified in the publication); Arabidopsis thaliana [Morikawa 2006a]
- 0.0125 mM for ergosta-5,7-dienol (at pH 6.8 and 37°C); [Candida] glabrata [Lamb 1999]
- 0.0204 mM for ergosta-5,7-dien-3beta-ol (at pH 7.2 and 37°C); Saccharomyces cerevisiae [Kelly S.L 1997]

kcat:
- 0.009 s-1 for beta-sitosterol (at pH 7.3 and 30°C); Arabidopsis thaliana [Morikawa 2006b]
- 0.009 s-1 for beta-sitosterol (isoform CYP710A1, pH and temperature not specified in the publication); Arabidopsis thaliana [Morikawa 2006a]
- 0.015 s-1 for beta-sitosterol (isoform CAP710A14, at pH 7.3 and 30°C); Physcomitrium patens [Morikawa 2009]
- 0.17 s-1 for beta-sitosterol (at pH 7.3 and 30°C); Solanum lycopersicum [Morikawa 2006b]
- 0.17 s-1 for beta-sitosterol (isoform CYP710A2, pH and temperature not specified in the publication); Arabidopsis thaliana [Morikawa 2006a]

kcat/KM:
- 46.7 mM-1 s-1 for beta-sitosterol (at pH 7.3 and 30°C); Solanum lycopersicum [Morikawa 2006b]
- 8.8 mM-1 s-1 for beta-sitosterol (at pH 7.3 and 30°C); Arabidopsis thaliana [Morikawa 2006b]

Function:
- drug target (sterol C22-desaturase is not an attractive target for the development of antifungals); [Candida] glabrata [Mueller 2015]
- malfunction (enzyme gene erg5 deletion increases azole susceptibility but does not cause accumulation of 14alpha-methylated sterols during ketoconazole stress in Neurospora crassa); Neurospora crassa [Sun 2013]
- metabolism (the enzyme functions in stigmasterol synthesis); Arabidopsis thaliana [Arnqvist 2008]
- metabolism (the enzyme is involved in plant sterol biosynthesis. It is one of the enzymes that is responsible for maintaining the optimal balance between sterols); Saccharomyces cerevisiae [Valitova 2016]
- metabolism (the enzyme is required in ergosterol biosynthesis and not essential for cell viability); Saccharomyces cerevisiae [Skaggs 1996]

Expression:
- up-regulated (the enzyme transcript increases 4fold in pericarp of ripening wild type fruit); Solanum lycopersicum [Whitaker 2008]

Localisation:
- microsome; [Candida] glabrata, Saccharomyces cerevisiae, Arabidopsis thaliana, Solanum lycopersicum, Physcomitrium patens [Lamb 1999, Giner 1990, Kelly 1995, Kelly 1997, Kelly S.L 1997, Morikawa 2006b, Morikawa 2009]

Source tissue:
- fruit; Solanum lycopersicum [Whitaker 2008]
- pericarp; Solanum lycopersicum [Whitaker 2008]

Variants:
- mutant CA108 is an erg11 erg5 double mutant harboring a single amino acid substitution (A114S) in sterol 14DELTA-demethylase (Erg11p) and sequence repetition (10 duplicated amino acids), which nullify C22 desaturase (Erg5p) function; Candida albicans [Martel 2010]

Subunits:
- x * 55000, SDS-PAGE; Arabidopsis thaliana, Solanum lycopersicum [Morikawa 2006b]
- x * 55723, calculated from amino acid sequence; Arabidopsis thaliana [Morikawa 2006b]
- x * 56000-57000, SDS-PAGE; Physcomitrium patens [Morikawa 2009]
- x * 57028, isoform CYP710A14, calculated from amino acid sequence; Physcomitrium patens [Morikawa 2009]
- x * 57410, isoform CYP710A13, calculated from amino acid sequence; Physcomitrium patens [Morikawa 2009]
- x * 57511, calculated from amino acid sequence; Solanum lycopersicum [Morikawa 2006b]
- x * 58000, SDS-PAGE; Saccharomyces cerevisiae [Kelly 1995]
- x * 59000, SDS-PAGE; [Candida] glabrata [Lamb 1999]

Molecular weight:
- 55000 Da (x * 55000, SDS-PAGE); Arabidopsis thaliana, Solanum lycopersicum [Morikawa 2006b]
- 55723 Da (x * 55723, calculated from amino acid sequence); Arabidopsis thaliana [Morikawa 2006b]
- 57028 Da (x * 57028, isoform CYP710A14, calculated from amino acid sequence); Physcomitrium patens [Morikawa 2009]
- 57410 Da (x * 57410, isoform CYP710A13, calculated from amino acid sequence); Physcomitrium patens [Morikawa 2009]
- 57511 Da (x * 57511, calculated from amino acid sequence); Solanum lycopersicum [Morikawa 2006b]
- 58000 Da (x * 58000, SDS-PAGE); Saccharomyces cerevisiae [Kelly 1995]
- 59000 Da (x * 59000, SDS-PAGE); [Candida] glabrata [Lamb 1999]

Cloning:
- expressed in a baculovirus/Sf9 insect cell system; Arabidopsis thaliana, Solanum lycopersicum, Physcomitrium patens [Morikawa 2006b, Morikawa 2009]

Purification:
- amino-octyl Sepharose column chromatography and hydroxyapatite column chromatography; [Candida] glabrata [Lamb 1999]
- aminooctyl-agarose column chromatography and hydroxylapatite column chromatography; Saccharomyces cerevisiae [Kelly 1995]

Enzyme: EC 1.14.19.41: sterol 22-desaturase.
Synonyms: C-22 sterol desaturase, CTP61, CYP61, CYP710A, CYP710A1, CYP710A11, CYP710A13, CYP710A14, CYP710A2, CYP710A4, cytochrome P-450 sterol DELTA22-desaturase, cytochrome P-45061, cytochrome P45061, DELTA22-desaturase, ERG5, Erg5p, P450 61, Sd1, sterol 22-desaturase, sterol C-22 desaturase, sterol C22 desaturase, sterol C22-desaturase, sterol DELTA22-desaturase
KEGG pathways: Biosynthesis of secondary metabolites; Steroid biosynthesis
MetaCyc pathways: ergosterol biosynthesis I; phytosterol biosynthesis (plants)
Protein:
- [Candida] glabrata, [Candida] glabrata L5DU61, Candida albicans, Saccharomyces cerevisiae, Saccharomyces cerevisiae DK2, Fusarium verticillioides, Neurospora crassa, Saccharomyces cerevisiae ATCC 9763, Yarrowia lipolytica, Yarrowia lipolytica UCDFST 60-26 [Lamb 1999, Martel 2010, Giner 1990, Kelly 1995, Sun 2013, Skaggs 1996, Kelly S.L 1997, Valitova 2016, Mueller 2015]
- Bunge; Periploca sepium [Zhang 2017]
- cultivar Rutgers; Solanum lycopersicum [Whitaker 2008]
- ecotype Columbia; Arabidopsis thaliana [Morikawa 2006b]
- subspecies Physcomitrella patens patens, strain Gransden Wood; Physcomitrium patens [Morikawa 2009]
- CYP710A1 (O64697), CYP710A2 (O64698); Arabidopsis thaliana [Morikawa 2006a]
- CYP710A1 (O64697), CYP710A4 (Q9ZV28); Arabidopsis thaliana [Arnqvist 2008]
- CYP710A11 (Q1T7C2); Solanum lycopersicum [Morikawa 2006b]
- ERG5 (P54781); Saccharomyces cerevisiae [Kelly 1997]
- ERG5 (Q56J92); [Candida] glabrata, [Candida] glabrata NCCLS 84 [Mueller 2015]
Names used:
- C-22 sterol desaturase; Saccharomyces cerevisiae [Skaggs 1996]
- CTP61; Saccharomyces cerevisiae [Kelly S.L 1997]
- CYP61; Saccharomyces cerevisiae [Kelly 1997]
- CYP710A; Arabidopsis thaliana, Physcomitrium patens, Saccharomyces cerevisiae, Periploca sepium [Morikawa 2006b, Morikawa 2009, Valitova 2016, Zhang 2017]
- CYP710A1 (isoform); Arabidopsis thaliana [Morikawa 2006a, Arnqvist 2008]
- CYP710A11; Solanum lycopersicum [Whitaker 2008, Morikawa 2006b]
- CYP710A13 (isoform); Physcomitrium patens [Morikawa 2009]
- CYP710A14 (isoform); Physcomitrium patens [Morikawa 2009]
- CYP710A2 (isoform); Arabidopsis thaliana [Morikawa 2006a]
- CYP710A4 (isoform); Arabidopsis thaliana [Arnqvist 2008]
- cytochrome P-450 sterol DELTA22-desaturase; [Candida] glabrata [Lamb 1999]
- cytochrome P-45061; Saccharomyces cerevisiae [Kelly S.L 1997]
- cytochrome P45061; Saccharomyces cerevisiae [Kelly 1997]
- DELTA22-desaturase; Saccharomyces cerevisiae [Giner 1990, Kelly 1997]
- ERG5; Neurospora crassa, Fusarium verticillioides, Saccharomyces cerevisiae [Sun 2013, Skaggs 1996]
- Erg5p; Candida albicans, Arabidopsis thaliana [Martel 2010, Arnqvist 2008]
- P450 61; Saccharomyces cerevisiae [Kelly 1995]
- Sd1; Solanum lycopersicum [Whitaker 2008]
- sterol 22-desaturase; Saccharomyces cerevisiae [Kelly 1997]
- sterol C-22 desaturase; Arabidopsis thaliana, Neurospora crassa, Fusarium verticillioides, Solanum lycopersicum [Morikawa 2006a, Sun 2013, Whitaker 2008, Morikawa 2006b, Arnqvist 2008]
- sterol C22 desaturase; Candida albicans [Martel 2010]
- sterol C22-desaturase; Physcomitrium patens [Morikawa 2009]
- sterol DELTA22-desaturase; Saccharomyces cerevisiae [Kelly 1995, Kelly S.L 1997]

References:
[Lamb 1999] Lamb, D.C.; Maspahy, S.; Kelly, D.E.; Manning, N.J.; Geber, A.; Bennett, J.E.; Kelly, S.L. Purification, reconstitution, and inhibition of cytochrome P-450 sterol DELTA22-desaturase from the pathogenic fungus Candida glabrata (1999), Antimicrob. Agents Chemother., 43, 1725-1728.
[Martel 2010] Martel, C.M.; Parker, J.E.; Bader, O.; Weig, M.; Gross, U.; Warrilow, A.G.; Kelly, D.E.; Kelly, S.L. A clinical isolate of Candida albicans with mutations in ERG11 (encoding sterol 14alpha-demethylase) and ERG5 (encoding C22 desaturase) is cross resistant to azoles and amphotericin B (2010), Antimicrob. Agents Chemother., 54, 3578-3583.
[Giner 1990] Giner, J.L.; Djerassi, C. Inhibition and substrate specificity of yeast DELTA22-desaturase (1990), Biochem. Biophys. Res. Commun., 173, 60-66.
[Morikawa 2006a] Morikawa, T.; Mizutani, M.; Ohta, D. Cytochrome P450 subfamily CYP710A genes encode sterol C-22 desaturase in plants (2006), Biochem. Soc. Trans., 34, 1202-1205.
[Kelly 1995] Kelly, S.L.; Lamb, D.C.; Corran, A.J.; Baldwin, B.C.; Parks, L.W.; Kelly, D.E. Purification and reconstitution of activity of Saccharomyces cerevisiae P450 61, a sterol DELTA22-desaturase (1995), FEBS Lett., 377, 217-220.
[Kelly 1997] Kelly, S.L.; Lamb, D.C.; Kelly, D.E. Sterol 22-desaturase, cytochrome P45061, possesses activity in xenobiotic metabolism (1997), FEBS Lett., 412, 233-235.
[Sun 2013] Sun, X.; Wang, W.; Wang, K.; Yu, X.; Liu, J.; Zhou, F.; Xie, B.; Li, S. Sterol C-22 desaturase ERG5 mediates the sensitivity to antifungal azoles in Neurospora crassa and Fusarium verticillioides (2013), Front. Microbiol., 4, 127.
[Skaggs 1996] Skaggs, B.A.; Alexander, J.F.; Pierson, C.A.; Schweitzer, K.S.; Chun, K.T.; Koegel, C.; Barbuch, R.; Bard, M. Cloning and characterization of the Saccharomyces cerevisiae C-22 sterol desaturase gene, encoding a second cytochrome P-450 involved in ergosterol biosynthesis (1996), Gene, 169, 105-109.
[Whitaker 2008] Whitaker, B.D.; Gapper, N.E. Ripening-specific stigmasterol increase in tomato fruit is associated with increased sterol C-22 desaturase (CYP710A11) gene expression (2008), J. Agric. Food Chem., 56, 3828-3835.
[Kelly S.L 1997] Kelly S.L, K.S.; Lamb D.C, L.D.; Baldwin B.C, B.B.; Corran A.J, C.A.; Kelly D.E, K.D. Characterization of Saccharomyces cerevisiae CTP61, sterol DELTA22-desaturase, and inhibition by azole antifungal agents (1997), J. Biol. Chem., 272, 9986-9988.
[Morikawa 2006b] Morikawa, T.; Mizutani, M.; Aoki, N.; Watanabe, B.; Saga, H.; Saito, S.; Oikawa, A.; Suzuki, H.; Sakurai, N.; Shibata, D.; Wadano, A.; Sakata, K.; Ohta, D. Cytochrome P450 CYP710A encodes the sterol C-22 desaturase in Arabidopsis and tomato (2006), Plant Cell, 18, 1008-1022.
[Arnqvist 2008] Arnqvist, L.; Persson, M.; Jonsson, L.; Dutta, P.C.; Sitbon, F. Overexpression of CYP710A1 and CYP710A4 in transgenic Arabidopsis plants increases the level of stigmasterol at the expense of sitosterol (2008), Planta, 227, 309-317.
[Morikawa 2009] Morikawa, T.; Saga, H.; Hashizume, H.; Ohta, D. CYP710A genes encoding sterol C22-desaturase in Physcomitrella patens as molecular evidence for the evolutionary conservation of a sterol biosynthetic pathway in plants (2009), Planta, 229, 1311-1322.
[Valitova 2016] Valitova, J.N.; Sulkarnayeva, A.G.; Minibayeva, F.V. Plant Sterols Diversity, Biosynthesis, and Physiological Functions (2016), Biochemistry (Moscow), 81, 819-834 .
[Zhang 2017] Zhang, J.; Li, X.; Lu, F.; Wang, S.; An, Y.; Su, X.; Li, X.; Ma, L.; Han, G. De novo sequencing and transcriptome analysis reveal key genes regulating steroid metabolism in leaves, roots, adventitious roots and calli of Periploca sepium Bunge (2017), Front. Plant sci., 8, 594 .
[Mueller 2015] Mueller, C.; Binder, U.; Maurer, E.; Grimm, C.; Giera, M.; Bracher, F. Fungal sterol C22-desaturase is not an antimycotic target as shown by selective inhibitors and testing on clinical isolates (2015), Steroids, 101, 1-6 .